3-Vinylcatechol (cpd04360) in ModelSEED biochemistry

formula C8H8O2, charge 0, mass 136.0; SMILES C=Cc1cccc(O)c1O; InChIKey PAPAWUGOOGNNAR-UHFFFAOYSA-N

KEGG C07085

Formed in:
- NAD + Styrene cis-glycol => NADH + H+ + 3-Vinylcatechol (rxn03655, EC 1.3.1.19)
Consumed in:
- O2 + 3-Vinylcatechol => H+ + 2-Hydroxy-6-oxoocta-2,4,7-trienoate (rxn03704, EC 1.13.11.2)